MNXR185483: ribonuclease V

Reaction: 2 3'-AMP (MNXM1102173) = Poly-A-Tails (MNXM728308) + H2O (WATER)
Not balanced or not checked.
Compounds:
- 3'-AMP (MNXM1102173; chebi:60880), C10H12N5O7P, charge -2, SMILES NC1=NC=NC2=C1N=CN2[C@@H]1O[C@H](CO)[C@@H](OP(=O)([O-])[O-])[C@H]1O
- Poly-A-Tails (MNXM728308; seedM:cpd27889), C20H22N10O16P3*2, charge -3, SMILES [*]OP(=O)([O-])OC[C@H]1O[C@@H](N2C=NC3=C(N)N=CN=C32)[C@H](O)[C@@H]1OP(=O)([O-])OC[C@H]1O[C@@H](N2C=NC3=C(N)N=CN=C32)[C@H](O)[C@@H]1OP(=O)([O-])O[*]
- H2O (WATER; mnx:WATER), H2O, charge 0, SMILES [H]O[H]
EC numbers: 3.1.27.8 (ribonuclease V)

The same reaction in each source database:
- ModelSEED rxn44012: H2O + Poly-A-Tails = 2 3'-AMP
